Caption: Synthesis pathway to afford quinolone-fragment precursors 1a-i. The commercial starting material and known intermediates to quinolones 1 are numbered in roman letters I-III.
Paper: Design of new quinolin-2-one-pyrimidine hybrids as sphingosine kinases inhibitors. Marcela Vettorazzi, et al. Bioorg Chem. ;94:103414-103414. PMC6954317, SF1
Pathway figure: Synthesis pathway to afford quinolone-fragment precursors 1a-i
